MNXR144460: aldehyde dehydrogenase [NAD(P)(+)]

Reaction: (2E)-hexenoic acid (MNXM1108048) + H(+) (MNXM1) + NADPH (MNXM738702) = 2-hexenal (MNXM1369479) + NADP(+) (MNXM5) + H2O (WATER)
Mass and charge balanced.
EC numbers: 1.2.1.5 (aldehyde dehydrogenase [NAD(P)(+)])

The same reaction in each source database:
- SABIO-RK 7332: H2O + NADP+ + trans-2-Hexenal = H+ + NADPH + trans-2-Hexenoic acid
